Pathway: selenocysteinyl-tRNA(Sec) biosynthesis
Organism: Arthrobacter sp. (strain FB24)

Class: Aminoacyl-tRNA biosynthesis

Sub-pathway: L-seryl-tRNA(Sec) from L-serine and tRNA(Sec)
Step 1 of 1: Serine--tRNA ligase, gene serS (Arth_0140), UniProt A0JR71, EC 6.1.1.11
  tRNA(Ser) + L-serine + ATP = L-seryl-tRNA(Ser) + AMP + diphosphate + H(+) [RHEA:12292]
  tRNA(Sec) + L-serine + ATP = L-seryl-tRNA(Sec) + AMP + diphosphate + H(+) [RHEA:42580]
  Location: Cytoplasm
  Evidence for the pathway: by sequence model
